Signaling crosstalk at receptors and adaptors
Signaling Crosstalk Mechanisms That May Fine-Tune Pathogen-Responsive NFκB. Adewunmi Adelaja, et al. Front Immunol. 2019;10:433. PMC6614373, Figure 3

Signaling crosstalk at receptors and adaptors. IFNγ receptor activation leads to the phosphorylation and nuclear translocation of STAT1 homodimers. STAT1 upregulates the expression of several signaling components of the TLR signaling pathway, such asTLRs and co-receptors MD2 and CD14. SOCS1, a STAT1-inducible negative regulator of STAT1 signaling, promotes the degradation of TIRAP by facilitating K48-ubiquitin-mediated proteolysis.

Text mining of the figure suggests these Homo sapiens genes: TLR4, CD14, TIRAP, JAK1, MYD88, SOCS1, STAT1
